Organism: Anas platyrhynchos (Mallard) (Anas boschas)

Member: Very-long-chain 3-oxoacyl-CoA reductase, gene HSD17B12, UniProt O57314, EC 1.1.1.330, 1.1.1.62
  a very-long-chain (3R)-3-hydroxyacyl-CoA + NADP(+) = a very-long-chain 3-oxoacyl-CoA + NADPH + H(+) [RHEA:48680]
  17beta-estradiol + NAD(+) = estrone + NADH + H(+) [RHEA:24612]
  17beta-estradiol + NADP(+) = estrone + NADPH + H(+) [RHEA:24616]
  3-oxooctadecanoyl-CoA + NADPH + H(+) = (3R)-hydroxyoctadecanoyl-CoA + NADP(+) [RHEA:39151]
  (7Z,10Z,13Z,16Z)-3-oxodocosatetraenoyl-CoA + NADPH + H(+) = (3R)-hydroxy-(7Z,10Z,13Z,16Z)-docosatetraenoyl-CoA + NADP(+) [RHEA:39323]
  3-oxo-(7Z,10Z,13Z,16Z,19Z)-docosapentaenoyl-CoA + NADPH + H(+) = (3R)-hydroxy-(7Z,10Z,13Z,16Z,19Z)-docosapentaenoyl-CoA + NADP(+) [RHEA:39459]
  3-oxo-(8Z,11Z,14Z)-eicosatrienoyl-CoA + NADPH + H(+) = (3R)-hydroxy-(8Z,11Z,14Z)-eicosatrienoyl-CoA + NADP(+) [RHEA:39311]
  Location: Endoplasmic reticulum membrane; Multi-pass membrane protein
  Function: Catalyzes the second of the four reactions of the long-chain fatty acids elongation cycle. This endoplasmic reticulum-bound enzymatic process, allows the addition of two carbons to the chain of long- and very long-chain fatty acids/VLCFAs per cycle. This enzyme has a 3-ketoacyl-CoA reductase activity, reducing 3-ketoacyl-CoA to 3-hydroxyacyl-CoA, within each cycle of fatty acid elongation. Thereby, it may participate in the production of VLCFAs of different chain lengths that are involved in multiple biological processes as precursors of membrane lipids and lipid mediators. May also catalyze the transformation of estrone (E1) into estradiol (E2) and play a role in estrogen formation.
  Evidence for the pathway: by similarity

Pathway: fatty acid biosynthesis (lipid metabolism) in Anas platyrhynchos (Mallard) (Anas boschas).
